Autophagy-related factors are involved in the regulation of signal pathways in erythroid cells
Autophagy as a Regulatory Component of Erythropoiesis. Jieying Zhang, et al. Int J Mol Sci. 2015 Feb;16(2):4083-4094. PMC4346945, Figure 1

Autophagy-related factors are involved in the regulation of signal pathways in erythroid cells. The mTOR pathway is an important pathway that directly modulates the Ulk1 complex, and the inhibition of mTOR represses autophagy-related processes. Atg7 and Nix/Bnip3L are required for the removal of mitochondria, inducing the conversion of LC3-I to its lipid‑modified form, LC3-II, to promote autophagy. miRNAs can regulate the expressions of key transcriptional components, and Ca2+ promotes the binding of 15-lipoxygenase to reticulocyte mitochondria.
